# C1x-C1y:*-O1a:C1x+C1y-C1x+C1y; C1x-C2x:*-*:C1x+C1y-C1x+C2y; C1y-C2y:*-*:C1b+C1x+C1y-C1b+C2x+C1y
KEGG reaction class RC01626 (atom-type changes at the reaction centre, the different atoms and the matched atoms)

## Substrate-product pairs
* Retronecine / Trachelanthamidine

## Reactions
* Trachelanthamidine <=> Retronecine (R06725)

## Pathways
* Tropane, piperidine and pyridine alkaloid biosynthesis (rn00960)
* Biosynthesis of secondary metabolites (rn01110)
